Pathway figure: Schematic description of the signaling process demonstrating the intricate cross-talk between NFKB and STAT3 in inflammation-induced cancer
Paper: Targeting inflammation in cancer therapy: from mechanistic insights to emerging therapeutic approaches. Saad Bakrim, et al. J Transl Med. 2025;23(NA). PMC12107871, F3
Possible Homo sapiens genes, matched automatically to the figure's text: TNF, STAT3, MMP2, MMP9, BAX, BCL2

Caption: Schematic description of the signaling process demonstrating the intricate cross-talk between NF-κB and STAT3 in inflammation-induced cancer. Both NF-κB and STAT3 have the ability to activate autocrinally and/or paracrinally and to engage in collaborative activation. The NF-κB pathway is triggered by TNF-α, as evidenced by transcription of NF-κB genes, such as IL-6 and COX-2, and phosphorylation and nuclear translocation of NF-κB p50/p65. IL-6 is freshly synthesized and released from the cells, binding to the IL-6 receptor via autocrine or paracrine pathways. As a result, intracellular JAK1/2 kinases and the IL-6R/gp130 complex are activated. In addition, PGE2 is generated in response to freshly produced COX-2, causing phosphorylation and activation of STAT3. When JAK1/2 phosphorylates STAT3 proteins, they dimerize, reach the nucleus, and trigger STAT3 transcription, which increases the expression of genes that trigger cancer progression through the various stages of the disease. Abbreviations: BCL-2, B-cell lymphoma 2; BCL-XL, B-cell lymphoma-extra-large; COX-2, cyclooxygenase-2; IKK, IκB kinase; IL-1, interleukin-1; IL-6, interleukin-6; IκB, inhibitor of NF-κB; STAT3, signal transducer and activator of transcription 3; VEGF, vascular endothelial factor; MMP, Matrix metalloproteinase; EGFR, epidermal growth factor receptor; TNF, tumor necrosis factor; TNFR, tumor necrosis factor receptor; PD-L1, programmed death-ligand; PGE2, prostaglandin 2; TGF-β, transforming growth factor-β
